Compound: Himbacine
KEGG compound C10598

Properties
* Formula: C22H35NO2
* Exact mass: 345.2668
* Mol weight: 345.52

Cross-references
* CAS: 6879-74-9
* PubChem: 12781
* ChEBI: 5720
* KNApSAcK: C00002343
* NIKKAJI: J14.858J
